Reaction: Periplasmic O antigen group O:57 polysaccharide with a very long chain length (100 repeat units) + 99 undecaprenyl diphosphate = 100 Periplasmic O antigen group O:57 repeat unit on undecaprenyl diphosphate carrier
Not balanced or not checked.
Compounds:
- Periplasmic O antigen group O:57 polysaccharide with a very long chain length (100 repeat units) (MNXM1092379; biggM:OA57_VL)
- undecaprenyl diphosphate (MNXM1364680; chebi:53042), C55H92O7P2, charge 0, SMILES CC(C)=CCCC(C)=CCCC(C)=CCCC(C)=CCCC(C)=CCCC(C)=CCCC(C)=CCCC(C)=CCCC(C)=CCCC(C)=CCCC(C)=CCOP(=O)(O)OP(=O)(O)O
- Periplasmic O antigen group O:57 repeat unit on undecaprenyl diphosphate carrier (MNXM1094362; biggM:udcdpgalnac_a1_3_glc_a1_4_rmn_a1_2_rmn_b1_2_glcnac)

The same reaction in each source database:
- BiGG: 99 Undecaprenyl diphosphate + Periplasmic O antigen group O:57 polysaccharide with a very long chain length (100 repeat units) = 100 Periplasmic O antigen group O:57 repeat unit on undecaprenyl diphosphate carrier

Names: O-antigen group O:57 polymerase yielding a very long O antigen chain length (100 repeat units)

Source identifiers: BiGG OA57PVL
MetaNetX MNXR160047
